Pathway figure: Structural analysis of the hypoxia response network
Paper: A structural analysis of the hypoxia response network. Jianjie Li, et al. PeerJ. 2021;9:e10985. PMC8034363, F2

Caption: The numbers beside a node identifies the node. The color of the node and the number in square brackets identify the subnet to which the node belongs. The square nodes, round nodes, and elliptical nodes represent the orthologous enzymes, compounds, and pathways involved in metabolism, respectively. An arrow represents a metabolic association relationship. The shaft of the arrow connects the metabolic reactant, and the arrowhead connects the metabolites. The solid black line indicates the “activated” metabolic behavior, while the solid blue line indicates the “expression” metabolic behavior. Moreover, the red dashed line indicates “suppressive” metabolic behavior.
